Curated chemical-gene interactions, Comparative Toxicogenomics Database
Organism: Homo sapiens

The compound results in decreased expression of protein:
- TYMS (PMID 39949800)

Effects on cell and tissue processes:
- the compound results in increased negative regulation of cell population proliferation, in Hep G2 Cells (PMID 39949800)
- the compound results in increased negative regulation of cell population proliferation, in Liver, Tumor Cells, Cultured (PMID 39949800)

Compound: desacetylcinobufagin (MeSH C582494)
